# pyp1

Organism: Schizosaccharomyces pombe
Source: Gene Ontology annotations (PomBase)

Targets (2):
- wee1 (SPCC18B5.03), protein kinase Wee1: target of protein tyrosine phosphatase activity, direct assay, PMID 8256510
- sty1 (SPAC24B11.06c), mitogen-activated protein kinase Sty1: target of MAP kinase tyrosine phosphatase activity, direct assay, during or as part of negative regulation of stress-activated MAPK cascade, PMID 10398679; target of MAP kinase tyrosine phosphatase activity, mutant phenotype, PMID 7501024

Regulator gene: SPAC26F1.10c, protein tyrosine phosphatase Pyp1
